Pathway: pyridoxal 5'-phosphate salvage
Organism: Brucella canis (strain ATCC 23365 / NCTC 10854 / RM-666)

Class: Cofactor metabolism

Sub-pathway: pyridoxal 5'-phosphate from pyridoxamine 5'-phosphate
Step 1 of 1: Pyridoxine/pyridoxamine 5'-phosphate oxidase, gene pdxH (BCAN_A0421), UniProt A9M8J1, EC 1.4.3.5
  pyridoxamine 5'-phosphate + O2 + H2O = pyridoxal 5'-phosphate + H2O2 + NH4(+) [RHEA:15817]
  pyridoxine 5'-phosphate + O2 = pyridoxal 5'-phosphate + H2O2 [RHEA:15149]
  Cofactors: FMN
  Evidence for the pathway: by sequence model

Sub-pathway: pyridoxal 5'-phosphate from pyridoxine 5'-phosphate
Step 1 of 1: Pyridoxine/pyridoxamine 5'-phosphate oxidase, gene pdxH (BCAN_A0421), UniProt A9M8J1, EC 1.4.3.5
  pyridoxamine 5'-phosphate + O2 + H2O = pyridoxal 5'-phosphate + H2O2 + NH4(+) [RHEA:15817]
  pyridoxine 5'-phosphate + O2 = pyridoxal 5'-phosphate + H2O2 [RHEA:15149]
  Cofactors: FMN
  Function: Catalyzes the oxidation of either pyridoxine 5'-phosphate (PNP) or pyridoxamine 5'-phosphate (PMP) into pyridoxal 5'-phosphate (PLP).
  Evidence for the pathway: by sequence model
